# MAN2B1 deficiency
KEGG variant 4125v1, Homo sapiens
Type: 
Gene: MAN2B1  mannosidase alpha class 2B member 1

## Variations
- mutations; OmimVar: 609458

## Drugs that target it
- Velmanase alfa: D11024<US>
